Data on one enzyme class from the literature (BRENDA) (part 1 of 4)
Reaction: UDP-glucose + a sterol = UDP + a sterol 3-beta-D-glucoside

Natural substrates and products:
- experimental results suggest that the enzyme is not involved in the cytoplasm to vacuole targeting pathway, macroautophagy and pexophagy; Saccharomyces cerevisiae [Cao 2007]
- may participate in the regulating of free sterol concentration in the cell; Solanum melongena [Potocka 2008]
- sterol glucosyltransferase Ugt51/Paz4 is essential for pexophagy (peroxisome degradation), but not for macroautophagy in the methylotrophic yeast. Deletion of the catalytic domain does not impair protein localization, but abolishes pexophagy, suggesting that SG synthesis is required for this process; Komagataella pastoris, Komagataella pastoris GS115 [Oku 2003]
- the UGT51 gene is required for pexophagy and other vacuole related processes; Komagataella pastoris [Stasyk 2003]
- the UGT51 gene is required for utilization of decane, but not for pexophagy; Yarrowia lipolytica [Stasyk 2003]
- the enzyme is a fungal virulence factor; Colletotrichum gloeosporioides [Kim 2002]
- UDP-glucose + a sterol -> UDP + a sterol 3-beta-D-glucoside; Saccharomyces cerevisiae, Arabidopsis thaliana, Arabidopsis thaliana Col-0, Arabidopsis thaliana Ws-0, Solanum lycopersicum, Saccharomyces cerevisiae ATCC 204508, Withania somnifera [Chaturvedi 2012, Stucky 2015, Castillo 2019, Ramirez-Estrada 2017, Chen 2018, Singh 2016, Pook 2017]
- UDP-glucose + beta-sitosterol -> UDP + beta-sitosterol 3-beta-D-glucoside; Withania somnifera [Singh 2016]
- UDP-glucose + cholesterol -> UDP + cholesterol 3-beta-D-glucoside; Arabidopsis thaliana, Arabidopsis thaliana Col-0 [Stucky 2015]
- UDP-glucose + ergosterol -> UDP + ergosterol 3-beta-D-glucoside; Arabidopsis thaliana, Arabidopsis thaliana Col-0 [Stucky 2015]
- UDP-glucose + poriferasterol -> UDP + poriferasterol 3-beta-glucoside (synthesis of poriferasterol monoglucoside may be involved in differentiation); Physarum polycephalum [Murakami-Murofushi 1989]
- UDP-glucose + sitosterol -> UDP + sitosterol 3-beta-D-glucoside; Gossypium hirsutum, Gossypium hirsutum Huamian99 [Li 2014]
- UDP-glucose + stigmasterol -> UDP + stigmasterol 3-beta-D-glucoside; Withania somnifera, Arabidopsis thaliana, Arabidopsis thaliana Col-0 [Singh 2016, Pook 2017]
- UDP-glucose + withaferin A -> UDP + ?; Withania somnifera [Singh 2016]
- UDP-glucose + withanolide A -> UDP + ?; Withania somnifera [Singh 2016]

Substrates and products:
- DELTA5-sterols are glucosylated at higher rate than DELTA7-sterols; Physarum polycephalum [Wojciechowski 1977]
- SGT activity assays are carried out with a plant sterol mixture consisting of approximately 13% brassicasterol, 26% campesterol, 7% stigmasterol, and 53% beta-sitosterol in ethanol, and UDP-glucose; Solanum lycopersicum [Ramirez-Estrada 2017]
- UDP-galactose, TDP-glucose and CDP-glucose are also suitable as a sugar source for sterol glucosylation but with distinctly lower rates; Solanum melongena [Potocka 2008]
- UDP-glucose best glucose donor, CDP-glucose, GDP-glucose and UDP-xylopyranose are used but at significantly lower rates and UDP-mannose, UDP-glucaronic acid, GDP-mannose and TDP-glucose are not effective glucose donor; Dictyostelium discoideum, Komagataella pastoris, Saccharomyces cerevisiae, Avena sativa, Dictyostelium discoideum ugt52, Komagataella pastoris GS115, Avena sativa ugt80A1 [Warnecke 1999]
- UDP-glucose is an effective glucose donor but not so ADP-glucose, CDP-glucose, TDP-glucose, GDP-glucose, UDP-galactose or UDP-mannose; Gossypium hirsutum [Forsee 1974]
- UDP-glucose is an effective glucose donor but not so UDP-mannose, UDP-galactose or UMP-glucose; Avena sativa [Warnecke 1994]
- UDP-glucose is an effective glucose donor, not so ADP-glucose, CDP-glucose or GDP-glucose; Pisum sativum [Staver 1978]
- all 3-B-OH sterols containing a double bond in position 5 are glucosylated and a double bond at C24 reduces glucosylation; Physarum polycephalum, Sinapis alba [Wojciechowski 1979]
- almost no activity with androsterone, digitoxigenin, digitoxin and testosterone; Digitalis purpurea [Yoshikawa 1979]
- coprostanol and epicholestanol are not glucosylated; Physarum polycephalum [Wojciechowski 1979]
- enzyme can use CDP-glucose and TDP-glucose at 6 times slower rate; Physarum polycephalum [Wojciechowski 1979]
- enzyme is absolute specific to UDP-glucose; Sinapis alba [Wojciechowski 1979]
- glucose 1-phosphate, GDP-glucose and ADP-glucose are inactive substrates; Physarum polycephalum, Sinapis alba [Wojciechowski 1979]
- no activity with solasodine (25R-22alphaN-spirosol-5-enin-3beta-ol), solanidine (22S,25S-solanid-5-enin-3beta-ol), sarsasapogenin (25S-5beta-spirostan-3beta-ol), yamogenin (25S-spirost-5-en-3beta-ol), thiocholesterol (cholest-5-en-3beta-tiol), 5beta-cholestan-3beta-ol (coprostanol), 5alpha-cholestan-3alpha-ol (epicholestanol), 5beta-cholestan-3alpha-ol (epicoprostanol), lanosterol (4,4,14-trimethyl-5alpha-cholest-8-en-3beta-ol), and beta-amyrin (olean-12-en-3beta-ol) do not serve as glucose acceptors; Solanum melongena [Potocka 2008]
- p-nitrophenol, estrone and 4-alpha,10-beta-dimethyl-trans-decal-3-beta-ol are not substrates; Zea mays [Ullmann 1984]
- presence and localization of double bonds in the ring system exert a pronounced effect on the rate of glucosylation; Physarum polycephalum [Wojciechowski 1977]
- stanols and sterols with conjugated double bonds in ring B are poor substrates; Physarum polycephalum [Wojciechowski 1977]
- sterols possessing an alkyl group at C-24 are better substrates than C27 sterols; Physarum polycephalum [Wojciechowski 1977]
- substrate molecular docking and structure analysis of wild-type and mutant enzymes, sugar donor binding mechanism of UGT51, overview; Saccharomyces cerevisiae, Saccharomyces cerevisiae ATCC 204508 [Chen 2018]
- the enzyme is highly specific to sterols and shows no activity with non steroidal substrates. Amongst the sterols, the enzyme is position specific and works only with C-3 hydroxyl sterols, but the extradiol C-3 hydroxyl group is not glucosylated. Sterols with A-B ring 5-en (e.g. deacetyl-16-DPA) are glucosylated more efficiently than those with 5alpha-H. For the cytosolic enzyme, the relative substrate specificity of the membrane-bound enzyme is different. The membrane enzyme is more specific towards phytosterols and brassicasterol. It shows no activity towards secondary metabolits and flavonoids and isoflavonoids.; Withania somnifera [Madina 2007]
- the enzyme is specific for the 3beta-hydroxy position and has a catalytic specificity to glycosylate withanolide and sterols; Withania somnifera, Withania somnifera NMITLI-101 [Saema 2016]
- the enzyme only shows activity with sterols having hydroxyl group at C-3 position. SGTL1 is more active toward sterols without side chain. Utilises only UDP-glucose, UDP-galactose can not serve as the sugar donor.; Withania somnifera [Sharma 2007]
- the enzyme only shows activity with sterols having hydroxyl group at C-3 position. Utilises only UDP-glucose, UDP-galactose cannot serve as the sugar donor.; Arabidopsis thaliana [Sharma 2007]
- the presence of a DELTA22 double bond decreases affinity of the sterol for the enzyme; Physarum polycephalum [Wojciechowski 1977]
- yamogenin is not substrate of this enzyme; Asparagus setaceus [Paczkowski 1990]
- (22S,25S)-5alpha-solanidanin-3beta-ol + UDP-glucose -> ? (demissidine 1.4% of the activity with sitosterol (stigmast-5-en-3beta-ol)); Solanum melongena [Potocka 2008]
- (22S,25S)-epoxy-furost-5-en-3beta,26-diol + UDP-glucose -> ? (nuatigenin, 16.1% of the activity with sitosterol (stigmast-5-en-3beta-ol)); Solanum melongena [Potocka 2008]
- (25R)-5alpha-spirostan-3beta-ol + UDP-glucose -> ? (tigogenin, 2.1% of the activity with sitosterol (stigmast-5-en-3beta-ol)); Solanum melongena [Potocka 2008]
- (25R)-5alpha-spirostan-3beta-ol-12-one + UDP-glucose -> ? (hecogenin, 6.3% of the activity with sitosterol (stigmast-5-en-3beta-ol)); Solanum melongena [Potocka 2008]
- (25R)-spirost-5-en-3beta,25beta-diol + UDP-glucose -> ? (isonuatigenin, 13.4% of the activity with sitosterol (stigmast-5-en-3beta-ol)); Solanum melongena [Potocka 2008]
- (25R)-spirost-5-en-3beta-ol + UDP-glucose -> ? (diosgenin, 3.5% of the activity with sitosterol (stigmast-5-en-3beta-ol)); Solanum melongena [Potocka 2008]
- (25S)-5alpha,22betaN-spirosolanin-3beta-ol + UDP-glucose -> ? (tomatidine, 2.8% of the activity with sitosterol (stigmast-5-en-3beta-ol)); Solanum melongena [Potocka 2008]
- 24-methylene cholesterol + UDP-glucose -> UDP + 24-methylene-cholesterol 3-beta-D-glucoside; Withania somnifera [Madina 2007]
- 3beta-hydroxy-16,17alpha-epoxypregnenolone + UDP-alpha-D-glucose -> 3beta-hydroxy-16,17alpha-epoxypregnenolone 3-beta-D-glucoside + UDP; Arabidopsis thaliana [Sharma 2007]
- 3beta-hydroxy-pregna-5,16-dien-20-one + UDP-glucose -> UDP + 3beta-20-oxopregna-5,16-dien-3-yl beta-D-glucopyranoside; Arabidopsis thaliana, Withania somnifera [Sharma 2007, Madina 2007]
- 5alpha-cholest-7-en-3beta-ol + UDP-glucose -> ? (14.1% of the activity with sitosterol (stigmast-5-en-3beta-ol)); Solanum melongena [Potocka 2008]
- 5alpha-cholestan-3beta-ol + UDP-glucose -> ? (cholestanol, 12.0% of the activity with sitosterol (stigmast-5-en-3beta-ol)); Solanum melongena [Potocka 2008]
- 5alpha-cholestan-3beta-ol + UDP-glucose -> UDP + 3beta,5alpha-cholestan 3-beta-D-glucoside; Arabidopsis thaliana [Sharma 2007]
- androst-5-en-3beta-ol-17-one + UDP-glucose -> ? (androstenolon, 16.0% of the activity with sitosterol (stigmast-5-en-3beta-ol)); Solanum melongena [Potocka 2008]
- beta-sitosterol + UDP-glucose -> UDP + beta-sitosterol 3-beta-D-glucoside; Arabidopsis thaliana, Withania somnifera [Sharma 2007, Madina 2007]
- brassicasterol + UDP-glucose -> UDP + brassicasterol 3-beta-D-glucoside; Arabidopsis thaliana [Sharma 2007]
- cholest-5-en-22-on-3beta-ol + UDP-glucose -> ? (22-oxycholesterol, 133.1% of the activity with sitosterol (stigmast-5-en-3beta-ol)); Solanum melongena [Potocka 2008]
- cholest-5-en-3beta,19-diol + UDP-glucose -> ? (9.2% of the activity with sitosterol (stigmast-5-en-3beta-ol)); Solanum melongena [Potocka 2008]
- cholest-5-en-3beta,20alpha-diol + UDP-glucose -> ? (90.8% of the activity with sitosterol (stigmast-5-en-3beta-ol)); Solanum melongena [Potocka 2008]
- cholest-5-en-3beta,25-diol + UDP-glucose -> ? (25-hydroxycholesterol, 89.4% of the activity with sitosterol (stigmast-5-en-3beta-ol)); Solanum melongena [Potocka 2008]
- cholest-5-en-3beta-ol + UDP-glucose -> ? (cholesterol, 98.5% of the activity with sitosterol (stigmast-5-en-3beta-ol)); Solanum melongena [Potocka 2008]
- cholest-5-en-3beta-ol-7-one + UDP-glucose -> ? (5.6% of the activity with sitosterol (stigmast-5-en-3beta-ol)); Solanum melongena [Potocka 2008]
- cholesterol + UDP-glucose -> UDP + cholesterol 3-beta-D-glucoside; Arabidopsis thaliana, Colletotrichum orbiculare [Sharma 2007, Asakura 2009]
- dehydroepiandrosterone + UDP-glucose -> UDP + dehydroepiandrosterone 3-beta-D-glucoside; Arabidopsis thaliana, Withania somnifera [Sharma 2007, Madina 2007]
- diosgenin + UDP-glucose -> UDP + diosgenin 3-beta-D-glucoside; Withania somnifera [Madina 2007]
- ergosterol + UDP-glucose -> UDP + ergosterol 3-beta-D-glucoside; Arabidopsis thaliana [Sharma 2007]
- pregn-5-en-3beta-ol-20-one + UDP-glucose -> ? (pregnenolon, 33.1% of the activity with sitosterol (stigmast-5-en-3beta-ol)); Solanum melongena [Potocka 2008]
- pregnenolene + UDP-glucose -> UDP + pregnenolone 3-beta-D-glucoside; Arabidopsis thaliana [Sharma 2007]
- pregnenolone + UDP-glucose -> UDP + pregnenolone 3-beta-D-glucoside; Withania somnifera [Madina 2007]
- solasodine + UDP-glucose -> UDP + solasodine 3-beta-D-glucoside; Arabidopsis thaliana [Sharma 2007]
- stigmast-5-en-3beta-ol + UDP-glucose -> ? (sitosterol, 100% of the activity; product: 3-O-beta-D-monoglucopyranoside of sitosterol and 3-O-beta-D-monogalactopyranoside of sitosterol identified as products); Solanum melongena [Potocka 2008]
- stigmasta-5,22-dien-3beta-ol + UDP-glucose -> ? (stigmasterol, 49.2% of the activity with sitosterol (stigmast-5-en-3beta-ol)); Solanum melongena [Potocka 2008]
- stigmasta-5,24(28)-dien-3beta-ol + UDP-glucose -> ? (82.4% of the activity with sitosterol (stigmast-5-en-3beta-ol)); Solanum melongena [Potocka 2008]
- stigmastan-3beta-ol + UDP-glucose -> ? (38.7% of the activity with sitosterol (stigmast-5-en-3beta-ol)); Solanum melongena [Potocka 2008]
- stigmasterol + UDP-glucose -> UDP + stigmasterol 3-beta-D-glucoside; Arabidopsis thaliana, Withania somnifera [Sharma 2007, Madina 2007]
- UDP-alpha-D-glucose + testosterone -> UDP + testosterone 17-beta-D-glucoside; Komagataella pastoris, Saccharomyces cerevisiae, Meyerozyma guilliermondii, Ogataea angusta, Kluyveromyces lactis, Debaryomyces hansenii, Ogataea angusta DSM 70277, Kluyveromyces lactis DSM 70799, Meyerozyma guilliermondii DSM 6381, Komagataella pastoris GS115, Saccharomyces cerevisiae ATCC 204508, Debaryomyces hansenii CBS 767 [Malik 2013]
- UDP-glucose + 3beta-hydroxy-16,17alpha-epoxypregnenolone -> ?; Withania somnifera [Sharma 2007]
- UDP-glucose + 3beta-hydroxy-16,17alpha-epoxypregnenolone -> UDP + 3beta-hydroxy-16,17alpha-epoxypregnenolone 3-beta-D-glucoside; Arabidopsis thaliana [Sharma 2007]
- UDP-glucose + 3beta-hydroxy-pregna-5,16-dien-one -> UDP + 3beta-20-oxopregna-5,16-dien-3-yl beta-D-glucopyranoside; Withania somnifera [Sharma 2007]
- UDP-glucose + 4-demethyl-obtusifoliol -> UDP + 4-demethyl-obtusifoliol 3-beta-glucoside (58% of the activity with sitosterol); Zea mays [Ullmann 1984]
- UDP-glucose + 5-alpha-cholestanol -> UDP + 5-alpha-cholestanol 3-beta-D-glucoside (8% of the activity with sitosterol); Physarum polycephalum [Wojciechowski 1977]
- UDP-glucose + 5-cholestenol -> UDP + 5-cholestenol 3-beta-D-glucoside (12% of the activity with sitosterol); Physarum polycephalum [Wojciechowski 1977]
- UDP-glucose + 7-dehydrocholesterol -> UDP + 7-dehydrocholesterol 3-beta-D-glucoside (6% of the activity with sitosterol); Physarum polycephalum [Wojciechowski 1977]
- UDP-glucose + alpha-spinasterol -> UDP + alpha-spinasterol 3-beta-D-glucoside (31% of the activity with sitosterol); Physarum polycephalum [Wojciechowski 1977]
- UDP-glucose + beta-sitosterol -> UDP + beta-sitosterol 3-beta-D-glucoside; Withania somnifera, Solanum lycopersicum [Sharma 2007, Ramirez-Estrada 2017]
- UDP-glucose + brassicasterol -> UDP + brassicasterol 3-beta-D-glucoside; Withania somnifera, Solanum lycopersicum [Sharma 2007, Ramirez-Estrada 2017]
- UDP-glucose + campesterol -> UDP + campesterol 3-beta-D-glucoside; Physarum polycephalum, Solanum lycopersicum [Wojciechowski 1979, Ramirez-Estrada 2017]
- UDP-glucose + campesterol -> UDP + campesterol 3-beta-D-glucoside (28% of the activity with sitosterol); Physarum polycephalum [Wojciechowski 1977]
- UDP-glucose + campesterol -> UDP + campesterol 3-beta-D-glucoside (68% of the activity with sitosterol); Zea mays [Ullmann 1984]
- UDP-glucose + campesterol -> UDP + campesterol 3-beta-D-glucoside (80% of the activity with poriferasterol); Physarum polycephalum [Murakami-Murofushi 1989]
- UDP-glucose + campesterol -> UDP + campesterol 3-beta-D-glucoside (best substrate); Sinapis alba [Wojciechowski 1979]
- UDP-glucose + campesterol -> UDP + campesterol 3-beta-D-glucoside (product: 4% of the products); Gossypium hirsutum [Forsee 1974]
- UDP-glucose + cholesterol -> UDP + cholesterol 3-beta-D-glucoside; Sinapis alba, Pseudohyphozyma bogoriensis, Komagataella pastoris, Saccharomyces cerevisiae, Meyerozyma guilliermondii, Ogataea angusta, Kluyveromyces lactis, Debaryomyces hansenii, Ogataea angusta DSM 70277, Kluyveromyces lactis DSM 70799, Meyerozyma guilliermondii DSM 6381, Komagataella pastoris GS115, Saccharomyces cerevisiae ATCC 204508, Debaryomyces hansenii CBS 767 [Kalinowska 1986a, Esders 1972, Malik 2013]
- UDP-glucose + cholesterol -> UDP + cholesterol 3-beta-D-glucoside (12% of the activity with poriferasterol); Physarum polycephalum [Murakami-Murofushi 1989]
- UDP-glucose + cholesterol -> UDP + cholesterol 3-beta-D-glucoside (23% of the activity with sitosterol); Physarum polycephalum [Wojciechowski 1977]
- UDP-glucose + cholesterol -> UDP + cholesterol 3-beta-D-glucoside (best substrate); Digitalis purpurea [Yoshikawa 1979]
- UDP-glucose + cholesterol -> UDP + cholesterol 3-beta-D-glucoside (cloned enzyme exhibits equal activity to the purified protein); Arabidopsis thaliana, Avena sativa, Avena sativa ugt80A1 [Warnecke 1997]
- UDP-glucose + cholesterol -> UDP + cholesterol 3-beta-D-glucoside (cloned enzyme glucosylates cholesterol); Dictyostelium discoideum, Komagataella pastoris, Saccharomyces cerevisiae, Avena sativa, Dictyostelium discoideum ugt52, Komagataella pastoris GS115, Avena sativa ugt80A1 [Warnecke 1999]
- UDP-glucose + cholesterol -> UDP + cholesterol 3-beta-D-glucoside (with sitosterol, best substrates); Avena sativa [Warnecke 1994]
- UDP-glucose + dehydroepiandrosterone -> UDP + dehydroepiandrosterone 3-beta-D-glucoside; Withania somnifera [Sharma 2007]
- UDP-glucose + epiandrosterone -> UDP + epiandrosterone 3-beta-glucoside (best substrate); Digitalis purpurea [Yoshikawa 1979]
- UDP-glucose + ergosterol -> UDP + ergosterol 3-beta-D-glucoside; Pseudohyphozyma bogoriensis, Withania somnifera, Komagataella pastoris, Saccharomyces cerevisiae, Meyerozyma guilliermondii, Ogataea angusta, Kluyveromyces lactis, Debaryomyces hansenii, Ogataea angusta DSM 70277, Kluyveromyces lactis DSM 70799, Meyerozyma guilliermondii DSM 6381, Komagataella pastoris GS115, Saccharomyces cerevisiae ATCC 204508, Debaryomyces hansenii CBS 767 [Esders 1972, Sharma 2007, Malik 2013]
- UDP-glucose + ergosterol -> UDP + ergosterol 3-beta-D-glucoside (11% of the activity with sitosterol); Physarum polycephalum [Wojciechowski 1977]
- UDP-glucose + ergosterol -> UDP + ergosterol 3-beta-D-glucoside (69% of the activity with sitosterol); Avena sativa [Warnecke 1994]
- UDP-glucose + ergosterol -> UDP + ergosterol 3-beta-D-glucoside (9% of the activity with poriferasterol); Physarum polycephalum [Murakami-Murofushi 1989]
- UDP-glucose + ergosterol -> UDP + ergosterol 3-beta-D-glucoside (cloned enzyme glucosylates ergosterol); Dictyostelium discoideum, Komagataella pastoris, Saccharomyces cerevisiae, Avena sativa, Dictyostelium discoideum ugt52, Komagataella pastoris GS115, Avena sativa ugt80A1 [Warnecke 1999]
- UDP-glucose + estradiol -> UDP + estradiol 3-beta-D-glucoside; Komagataella pastoris, Saccharomyces cerevisiae, Meyerozyma guilliermondii, Ogataea angusta, Kluyveromyces lactis, Debaryomyces hansenii, Ogataea angusta DSM 70277, Kluyveromyces lactis DSM 70799, Meyerozyma guilliermondii DSM 6381, Komagataella pastoris GS115, Saccharomyces cerevisiae ATCC 204508, Debaryomyces hansenii CBS 767 [Malik 2013]
- UDP-glucose + estrone -> UDP + estrone 3-beta-D-glucoside; Komagataella pastoris, Saccharomyces cerevisiae, Meyerozyma guilliermondii, Ogataea angusta, Kluyveromyces lactis, Debaryomyces hansenii, Ogataea angusta DSM 70277, Kluyveromyces lactis DSM 70799, Meyerozyma guilliermondii DSM 6381, Komagataella pastoris GS115, Saccharomyces cerevisiae ATCC 204508, Debaryomyces hansenii CBS 767 [Malik 2013]
- UDP-glucose + isofucosterol -> UDP + isofucosterol 3-beta-glucoside (73% of the activity with sitosterol); Zea mays [Ullmann 1984]
- UDP-glucose + pregnenolone -> UDP + pregnenolone 3-beta-D-glucoside; Arabidopsis thaliana, Withania somnifera [Sharma 2007]
- UDP-glucose + pregnenolone -> UDP + pregnenolone 3-beta-glucoside (57% of the activity with epiandrosterone); Digitalis purpurea [Yoshikawa 1979]
- UDP-glucose + protopanaxadiol -> UDP + protopanaxadiol 3-beta-D-glucoside (an unnatural substrate of enzyme mutant 7_1); Saccharomyces cerevisiae, Saccharomyces cerevisiae ATCC 204508 [Chen 2018]
- UDP-glucose + sitosterol -> UDP + sitosterol 3-beta-D-glucoside; Avena sativa, Zea mays, Sinapis alba, Asparagus setaceus, Pisum sativum, Candida albicans, Arabidopsis thaliana, Arabidopsis thaliana Col-0 [Kalinowska 1986b, Kalinowska 1987, Ullmann 1987, Wojciechowski 1979, Paczkowski 1990, Fang 1976, Ullmann 1993, Warnecke 1999, Stucky 2015]
- UDP-glucose + sitosterol -> UDP + sitosterol 3-beta-D-glucoside (88% of the activity with epiandrosterone); Digitalis purpurea [Yoshikawa 1979]
- UDP-glucose + sitosterol -> UDP + sitosterol 3-beta-D-glucoside (best substrate); Physarum polycephalum, Zea mays [Wojciechowski 1979, Ullmann 1984]
- UDP-glucose + sitosterol -> UDP + sitosterol 3-beta-D-glucoside (cloned enzyme glucosylates sitosterol); Dictyostelium discoideum, Komagataella pastoris, Saccharomyces cerevisiae, Avena sativa, Dictyostelium discoideum ugt52, Komagataella pastoris GS115, Avena sativa ugt80A1 [Warnecke 1999]
- UDP-glucose + sitosterol -> UDP + sitosterol 3-beta-D-glucoside (greater activity than with other sterols); Physarum polycephalum [Wojciechowski 1977]
- UDP-glucose + sitosterol -> UDP + sitosterol 3-beta-D-glucoside (maximal activity, the same as poriferasterol); Physarum polycephalum [Murakami-Murofushi 1989]
- UDP-glucose + sitosterol -> UDP + sitosterol 3-beta-D-glucoside (product: 75% of the product); Gossypium hirsutum [Forsee 1974]
- UDP-glucose + sitosterol -> UDP + sitosterol 3-beta-D-glucoside (with cholesterol, best substrates); Avena sativa [Warnecke 1994]
- UDP-glucose + solasodine -> UDP + solasodine 3-beta-D-glucoside; Withania somnifera [Sharma 2007]
- UDP-glucose + stigmasterol -> UDP + stigmasterol 3-beta-D-glucoside; Withania somnifera, Arabidopsis thaliana, Arabidopsis thaliana Col-0, Solanum lycopersicum [Sharma 2007, Stucky 2015, Ramirez-Estrada 2017]
- UDP-glucose + stigmasterol -> UDP + stigmasterol 3-beta-D-glucoside (122% of the activity with epiandrosterone, highest specificity); Digitalis purpurea [Yoshikawa 1979]
- UDP-glucose + stigmasterol -> UDP + stigmasterol 3-beta-D-glucoside (14% of the activity with poriferasterol); Physarum polycephalum [Murakami-Murofushi 1989]
- UDP-glucose + stigmasterol -> UDP + stigmasterol 3-beta-D-glucoside (50% of the activity with sitosterol); Physarum polycephalum [Wojciechowski 1977]
- UDP-glucose + stigmasterol -> UDP + stigmasterol 3-beta-D-glucoside (63% of the activity with sitosterol); Avena sativa [Warnecke 1994]
- UDP-glucose + stigmasterol -> UDP + stigmasterol 3-beta-D-glucoside (cloned enzyme glucosylates stigmasterol); Dictyostelium discoideum, Komagataella pastoris, Saccharomyces cerevisiae, Avena sativa, Dictyostelium discoideum ugt52, Komagataella pastoris GS115, Avena sativa ugt80A1 [Warnecke 1999]

Enzyme: EC 2.4.1.173: sterol 3beta-glucosyltransferase.
Class: Transferases > Glycosyltransferases > Hexosyltransferases
Synonyms: Atg26, AtSGT, CG synthetase, pUGT51, ScAtg26, SGT, SGT1, SGT2, SGTL1, sterol glucosyltransferase, sterol glucosyltransferase Ugt51/Paz4, sterol-beta-D-glucosyltransferase, sterol:UDPG glucosyltransferase, UDP-glucose sterol glucosyltransferase, UDP-glucose-sterol beta-glucosyltransferase, UDP-glucose-sterol glucosyltransferase, UDP-glucose:sterol glucosyltransferase, UDPG-SGTase, UDPG:sterol glucosyltransferase, UDPglucose:sterol glucosyltransferase, Ugt51, Ugt51/Paz4, ugt51E1, UGT713B1, UGT80A2, UGT80B1, uridine diphosphoglucose-poriferasterol glucosyltransferase, uridine diphosphoglucose-sterol glucosyltransferase, USGT80B1
BRENDA pathways: ginsenoside metabolism
MetaCyc pathways: cardenolide glucosides biosynthesis; ginsenosides biosynthesis; solasodine glycosylation
Protein:
- Avena sativa, Physarum polycephalum, Zea mays, Digitalis purpurea, Asparagus setaceus, Leptosphaeria maculans, Colletotrichum gloeosporioides, Arabidopsis thaliana, Withania somnifera, Homo sapiens [Kalinowska 1986b, Kalinowska 1987, Wojciechowski 1977, Murakami-Murofushi 1989, Ullmann 1987, Yoshikawa 1979, Wojciechowski 1979, Ury 1989, Paczkowski 1990, Bouvier-Nave 1984, Quantin-Martenot 1983, Ullmann 1984, Ullmann 1993, Warnecke 1994, Idnurm 2003, Kim 2002, Sharma 2007, Madina 2007, Akiyama 2011]
- cotton; Gossypium hirsutum [Forsee 1974]
- cv Black Beauty, eggplant; Solanum melongena [Potocka 2008]
- gene WsSGTL1; Withania somnifera, Withania somnifera NMITLI-101 [Saema 2016]
- mutant defective in the orthologue of UGT51, encoding sterol glucosyltransferase; Komagataella pastoris, Yarrowia lipolytica [Stasyk 2003]
- or Candida bogoriensis; Pseudohyphozyma bogoriensis [Esders 1972]
- pea; Pisum sativum [Fang 1976, Staver 1978]
- potato; Solanum tuberosum [Bergenstraahle 1993]
- synonym Colletotrichum lagenarium, strain 104-T; Colletotrichum orbiculare [Asakura 2009]
- white mustard; Sinapis alba [Kalinowska 1986a, Wojciechowski 1979]
- A0A023NFQ4, A0A023NGA8 (A0A023NFQ4: gene GhSGT2; A0A023NGA8: gene GhSGT1); Gossypium hirsutum, Gossypium hirsutum Huamian99 [Li 2014]
- A0A2D1N4Z8, K4BS77, K4BTE6, K4C3H8 (A0A2D1N4Z8: cv. Micro-Tom; K4BS77: cv. Micro-Tom; K4BTE6: cv. Micro-Tom; K4C3H8: cv. Micro-Tom); Solanum lycopersicum [Ramirez-Estrada 2017]
- At5g24750 (F4KII1), UGT80A2 (Q9M8Z7), UGT80B1 (Q9XIG1) (At5g24750 (F4KII1): gene At5g24750; UGT80A2 (Q9M8Z7): gene At3g07020; UGT80B1 (Q9XIG1): gene At1g43620); Arabidopsis thaliana, Arabidopsis thaliana Col-0 [Stucky 2015]
- ATG26 (A7KAK6) (gene ATG26); Ogataea angusta, Ogataea angusta DSM 70277 [Malik 2013]
- ATG26 (Q06321); Saccharomyces cerevisiae, Saccharomyces cerevisiae ATCC 204508 [Cao 2007, Chen 2018]
- ATG26 (Q06321) (gene ATG26); Saccharomyces cerevisiae, Saccharomyces cerevisiae ATCC 204508 [Malik 2013]
- ATG26 (Q06321) (gene UGT51 or YLR189C); Saccharomyces cerevisiae [Chaturvedi 2012]
- ATG26 (Q06321) (ugt51=ylr189C); Saccharomyces cerevisiae [Warnecke 1999]
- ATG26 (Q5A950) (ugt51c1); Candida albicans [Warnecke 1999]
- ATG26 (Q6BN88) (gene ATG26); Debaryomyces hansenii, Debaryomyces hansenii CBS 767 [Malik 2013]
- ATG26 (Q6CUV2) (gene ATG26); Kluyveromyces lactis, Kluyveromyces lactis DSM 70799 [Malik 2013]
- ATG26 (Q9Y751); Komagataella pastoris, Komagataella pastoris GS115 [Oku 2003]
- ATG26 (Q9Y751) (ATG26 (Q9Y751): ugt51b1); Komagataella pastoris [Warnecke 1999]
- ATG26 (Q9Y751) (gene ATG26); Komagataella pastoris, Komagataella pastoris GS115 [Malik 2013]
- ATG26 (Q9Y751) (ugt51b1); Komagataella pastoris GS115 [Warnecke 1999]
- PGUG_04770 (A5DNB9) (gene PGUG_04770); Meyerozyma guilliermondii, Meyerozyma guilliermondii DSM 6381 [Malik 2013]
- sgt (O22678) (ugt80A1); Avena sativa, Avena sativa ugt80A1 [Warnecke 1997, Warnecke 1999]
- SgtL1 (Q2I015) (the incubation of leaf discs in the presence of salicylic acid results in transient accumulation of SGTL1 transcript. It increases gradually to reach the maxima of 2.15fold at 12 h followed by a decline.); Withania somnifera [Sharma 2007]
- SgtL2 (Q2I014), SgtL1 (Q2I015); Withania somnifera [Singh 2016]
- ugt52 (Q54IL5) (ugt52); Dictyostelium discoideum, Dictyostelium discoideum ugt52 [Warnecke 1999]
- UGT80A2 (Q9M8Z7) (isoform UGT80A2); Arabidopsis thaliana [DeBolt 2009]
- UGT80A2 (Q9M8Z7) (ugt80A2); Arabidopsis thaliana [Warnecke 1997]
- UGT80A2 (Q9M8Z7), UGT80B1 (Q9XIG1) (UGT80A2 (Q9M8Z7): Wassilewskija (Ws-0) ecotype; UGT80B1 (Q9XIG1): Wassilewskija (Ws-0) ecotype); Arabidopsis thaliana, Arabidopsis thaliana Ws-0 [Castillo 2019]
- UGT80B1 (Q9XIG1); Arabidopsis thaliana, Arabidopsis thaliana Col-0 [Pook 2017]

References:
[Kalinowska 1986a] Kalinowska, M.; Wojciechowski, Z.A. Modulation of activities of steryl glucoside hydrolase and UDPG:sterol glucosyltransferase from Sinapis alba by detergents and lipids (1986), Phytochemistry, 25, 45-49.
[Kalinowska 1986b] Kalinowska, M.; Wojciechowski, Z.A. Enzymatic synthesis of nuatigenin 3-beta-D-glucoside in oat (Avena sativa) leaves (1986), Phytochemistry, 25, 2525-2529.
[Kalinowska 1987] Kalinowska, M.; Wojciechowski, Z.A. Subcellular localization of UDPG:nuatigenin glucosyltransferase in oat leaves (1987), Phytochemistry, 26, 353-357.
[Wojciechowski 1977] Wojciechowski, J.; Zimowski, J.; Tyski, S. Enzymatic synthesis of steryl 3-beta-D-monoglucosides in the slime mold Physarum polycephalum (1977), Phytochemistry, 16, 911-914.
[Murakami-Murofushi 1989] Murakami-Murofushi, K.; Ohta, J. Expression of UDP-glucose: poriferasterol glucosyltransferase in the process of differentiation of a true slime mold, Physarum polycephalum (1989), Biochim. Biophys. Acta, 992, 412-415.
[Ullmann 1987] Ullmann, P.; Bouvier-Nave, P.; Benveniste, P. Regulation by phospholipids and kinetic studies of plant membrane-bound UDP-glucose sterol beta-D-glucosyl transferase (1987), Plant Physiol., 85, 51-55.
[Esders 1972] Esders, T.W.; Light, R.J. Occurrence of a uridine diphosphate glucose: sterol glucosyltransferase in Candida bogoriensis (1972), J. Biol. Chem., 247, 7494-7497.
[Yoshikawa 1979] Yoshikawa, T.; Furuya, T. Purification and properties of sterol:UDPG glucosyltransferase in cell culture of Digitalis purpurea (1979), Phytochemistry, 18, 239-241.
[Wojciechowski 1979] Wojciechowski, Z.A.; Zimowski, J.; Zimowski, J.G.; Lyznik, A. Specificity of sterol-glucosylating enzymes from Sinapis alba and Physarum polycephalum (1979), Biochim. Biophys. Acta, 570, 363-370.
[Ury 1989] Ury, A.; Benveniste, P.; Bouvier-Nave, P. Phospholipid dependence of plant UDP-glucose sterol beta-D-glucosyl transferase (1989), Plant Physiol., 91, 567-573.
[Paczkowski 1990] Paczkowski, C.; Zimowski, J.; Krawczyk, D.; Wojciechowski, Z.A. Steroid-specific glucosyltransferase in Asparagus plumosus shoots (1990), Phytochemistry, 29, 63-70.
[Fang 1976] Fang, T.Y.; Baisted, D.J. UDPG:sterol glucosyltransferase in etiolated pea seedlings (1976), Phytochemistry, 15, 273-278.
[Staver 1978] Staver, M.J.; Glick, K.; Baisted, D.J. Uridine diphosphate glucose-sterol glucosyltransferase and nucleoside diphosphatase activities in etiolated pea seedlings (1978), Biochem. J., 169, 297-303.
[Forsee 1974] Forsee, W.T.; Laine, R.A.; Elbein, A.D. Solubilization of a particulate UDP-Glucose:sterol beta-glucosyltransferase in developing cotton fibers and seeds and characterization of steryl 6-acyl-D-glucosides (1974), Arch. Biochem. Biophys., 161, 248-259.
[Bouvier-Nave 1984] Bouvier-Nave, P.; Ullmann, P.; Rimmele, D.; Benveniste, P. Phospholipid-dependence of plant UDP-glucose-sterol-beta-D-glucosyltransferase. I. Detergent-mediated delipidatio by selective solubilization (1984), Plant Sci. Lett., 36, 19-27.
[Quantin-Martenot 1983] Quantin-Martenot, E.; Benveniste, P.; Hartmann, M.A.; Bouvier-Nave, P. Activation of etiolated maize coleoptiles plasma membrane-bound uridine-diphosphate-glucose-sterol-beta-D-glucosyltransferase by triton X-100, hydroxyl ions and phospholipase A2 (1983), Plant Sci. Lett., 29, 305-314.
[Ullmann 1984] Ullmann, P.; Rimmele, D.; Benveniste, P.; Bouvier-Nave, P. Phospholipid-dependence of plant UDP-glucose-sterol-beta-D-glucosyltransferase. II. Acetone-mediated delipidation and kinetic studies (1984), Plant Sci. Lett., 36, 29-36.
[Ullmann 1993] Ullmann, P.; Ury, A.; Rimmele, D.; Benveniste, P.; Bouvier-Nave, P. UDP-glucose sterol beta-D-glucosyltransferase, a plasma membrane-bound enzyme of plants: Enzymic properties and lipid dependence (1993), Biochimie, 75, 713-723.
[Warnecke 1994] Warnecke, D.C.; Heinz, E. Purification of a membrane-bound UDP-glucose:sterol beta-D-glucosyltransferase based on its solubility in diethyl ether (1994), Plant Physiol., 105, 1067-1073.
[Warnecke 1997] Warnecke, D.C.; Baltrusch, M.; Buck, F.; Wolter, F.P.; Heinz, E. UDP-glucose:sterol glucosyltransferase: cloning and functional expression in Escherichia coli (1997), Plant Mol. Biol., 35, 597-603.
[Warnecke 1999] Warnecke, D.; Erdmann, R.; Fahl, A.; Hube, B.; Muller, F.; Zank, T.; Zahringer, U.; Heinz, E. Cloning and functional expression of UGT genes encoding sterol glucosyltransferases from Saccharomyces cerevisiae, Candida albicans, Pichia pastoris, and Dictyostelium discoideum (1999), J. Biol. Chem., 274, 13048-13059.
[Bergenstraahle 1993] Bergenstraahle, A.; Tillberg, E.; Jonsson, L. Effects of ethephon and norbornadiene on sterol and glycoalkaloid biosynthesis in potato tuber disks (1993), Physiol. Plant., 89, 301-308.
[Stasyk 2003] Stasyk, O.V.; Nazarko, T.Y.; Stasyk, O.G.; Krasovska, O.S.; Warnecke, D.; Nicaud, J.M.; Cregg, J.M.; Sibirny, A.A. Sterol glucosyltransferases have different functional roles in Pichia pastoris and Yarrowia lipolytica (2003), Cell Biol. Int., 27, 947-952.
[Oku 2003] Oku, M.; Warnecke, D.; Noda, T.; Muller, F.; Heinz, E.; Mukaiyama, H.; Kato, N.; Sakai, Y. Peroxisome degradation requires catalytically active sterol glucosyltransferase with a GRAM domain (2003), EMBO J., 22, 3231-3241.
[Idnurm 2003] Idnurm, A.; Warnecke, D.C.; Heinz, E.; Howlett, B.J. Characterisation of neutral trehalase and UDP-glucose:sterol glucosyltransferase genes from the plant pathogenic fungus Leptosphaeria maculans (2003), Physiol. Mol. Plant Pathol., 62, 305-313.
[Kim 2002] Kim, Y.K.; Wang, Y.; Liu, Z.M.; Kolattukudy, P.E. Identification of a hard surface contact-induced gene in Colletotrichum gloeosporioides conidia as a sterol glycosyl transferase, a novel fungal virulence factor (2002), Plant J., 30, 177-187.
[Sharma 2007] Sharma, L.K.; Madina, B.R.; Chaturvedi, P.; Sangwan, R.S.; Tuli, R. Molecular cloning and characterization of one member of 3beta-hydroxy sterol glucosyltransferase gene family in Withania somnifera (2007), Arch. Biochem. Biophys., 460, 48-55.
[Madina 2007] Madina, B.R.; Sharma, L.K.; Chaturvedi, P.; Sangwan, R.S.; Tuli, R. Purification and physico-kinetic characterization of 3beta-hydroxy specific sterol glucosyltransferase from Withania somnifera (L) and its stress response (2007), Biochim. Biophys. Acta, 1774, 392-402.
[Potocka 2008] Potocka, A.; Zimowski, J. Metabolism of conjugated sterols in eggplant. Part 1. UDP-glucose:sterol glucosyltransferase (2008), Acta Biochim. Pol., 55, 127-134.
[Cao 2007] Cao, Y.; Klionsky, D.J. Atg26 is not involved in autophagy-related pathways in Saccharomyces cerevisiae (2007), Autophagy, 3, 17-20.
[Asakura 2009] Asakura, M.; Ninomiya, S.; Sugimoto, M.; Oku, M.; Yamashita, S.; Okuno, T.; Sakai, Y.; Takano, Y. Atg26-mediated pexophagy is required for host invasion by the plant pathogenic fungus colletotrichum orbiculare (2009), Plant Cell, 21, 1291-1304.
[DeBolt 2009] DeBolt, S.; Scheible, W.R.; Schrick, K.; Auer, M.; Beisson, F.; Bischoff, V.; Bouvier-Nave, P.; Carroll, A.; Hematy, K.; Li, Y.; Milne, J.; Nair, M.; Schaller, H.; Zemla, M.; Somerville, C. Mutations in UDP-glucose:sterol glucosyltransferase in Arabidopsis cause transparent testa phenotype and suberization defect in seeds (2009), Plant Physiol., 151, 78-87.
[Akiyama 2011] Akiyama, H.; Hamada, T.; Nagatsuka, Y.; Kobayashi, S.; Hirabayashi, Y.; Murakami-Murofushi, K. A possible mechanism of cholesteryl glucoside formation involved in heat shock response in the animal cell membrane (2011), Cytologia, 76, 19-25.
[Chaturvedi 2012] Chaturvedi, P.; Mishra, M.; Akhtar, N.; Gupta, P.; Mishra, P.; Tuli, R. Sterol glycosyltransferases-identification of members of gene family and their role in stress in Withania somnifera (2012), Mol. Biol. Rep., 39, 9755-9764.
[Stucky 2015] Stucky, D.F.; Arpin, J.C.; Schrick, K. Functional diversification of two UGT80 enzymes required for steryl glucoside synthesis in Arabidopsis (2015), J. Exp. Bot., 66, 189-201.
[Malik 2013] Malik, V.; Zhang, M.; Dover, L.G.; Northen, J.S.; Flinn, A.; Perry, J.J.; Black, G.W. Sterol 3beta-glucosyltransferase biocatalysts with a range of selectivities, including selectivity for testosterone (2013), Mol. Biosyst., 9, 2816-2822.
[Saema 2016] Saema, S.; Rahman, L.U.; Singh, R.; Niranjan, A.; Ahmad, I.Z.; Misra, P. Ectopic overexpression of WsSGTL1, a sterol glucosyltransferase gene in Withania somnifera, promotes growth, enhances glycowithanolide and provides tolerance to abiotic and biotic stresses (2016), Plant Cell Rep., 35, 195-211.
[Li 2014] Li, X.; Xia, T.; Huang, J.; Guo, K.; Liu, X.; Chen, T.; Xu, W.; Wang, X.; Feng, S.; Peng, L. Distinct biochemical activities and heat shock responses of two UDP-glucose sterol glucosyltransferases in cotton (2014), Plant Sci., 219-220, 1-8.
[Castillo 2019] Castillo, N.; Pastor, V.; Chavez, A.; Arro, M.; Boronat, A.; Flors, V.; Ferrer, A.; Altabella, T. Inactivation of UDP-glucose sterol glucosyltransferases enhances Arabidopsis resistance to Botrytis cinerea (2019), Front. Plant Sci., 10, 1162 .
[Ramirez-Estrada 2017] Ramirez-Estrada, K.; Castillo, N.; Lara, J.A.; Arro, M.; Boronat, A.; Ferrer, A.; Altabella, T. Tomato UDP-glucose sterol glycosyltransferases a family of developmental and stress regulated genes that encode cytosolic and membrane-associated forms of the enzyme (2017), Front. Plant Sci., 8, 984 .
[Chen 2018] Chen, L.; Zhang, Y.; Feng, Y. Structural dissection of sterol glycosyltransferase UGT51 from Saccharomyces cerevisiae for substrate specificity (2018), J. Struct. Biol., 204, 371-379 .
[Singh 2016] Singh, G.; Tiwari, M.; Singh, S.P.; Singh, S.; Trivedi, P.K.; Misra, P. Silencing of sterol glycosyltransferases modulates the withanolide biosynthesis and leads to compromised basal immunity of Withania somnifera (2016), Sci. Rep., 6, 25562 .
[Pook 2017] Pook, V.G.; Nair, M.; Ryu, K.; Arpin, J.C.; Schiefelbein, J.; Schrick, K.; DeBolt, S. Positioning of the SCRAMBLED receptor requires UDP-Glc sterol glucosyltransferase 80B1 in Arabidopsis roots (2017), Sci. Rep., 7, 5714 .